Pathway: UDP-L-arabinose biosynthesis
Organism: Arabidopsis thaliana (Mouse-ear cress)

Class: Nucleotide-sugar biosynthesis

Sub-pathway: UDP-L-arabinose from UDP-alpha-D-xylose
Step 1 of 1: Putative UDP-arabinose 4-epimerase 2, gene At2g34850, UniProt O64749, EC 5.1.3.5
  UDP-beta-L-arabinopyranose = UDP-alpha-D-xylose [RHEA:11320]
  Cofactors: NAD(+)
  Location: Golgi apparatus, Golgi stack membrane; Single-pass type II membrane protein
Step 1 of 1: Probable UDP-arabinose 4-epimerase 3, gene At4g20460, UniProt Q9SUN3, EC 5.1.3.5
  UDP-beta-L-arabinopyranose = UDP-alpha-D-xylose [RHEA:11320]
  Cofactors: NAD(+)
  Location: Golgi apparatus, Golgi stack membrane; Single-pass type II membrane protein
Step 1 of 1: Putative UDP-arabinose 4-epimerase 4, gene At5g44480, UniProt Q9FI17, EC 5.1.3.5
  UDP-beta-L-arabinopyranose = UDP-alpha-D-xylose [RHEA:11320]
  Cofactors: NAD(+)
  Location: Golgi apparatus, Golgi stack membrane; Single-pass type II membrane protein
Step 1 of 1: UDP-arabinose 4-epimerase 1, gene MUR4 (At1g30620), UniProt Q9SA77, EC 5.1.3.5
  UDP-beta-L-arabinopyranose = UDP-alpha-D-xylose [RHEA:11320] PMID:12566589
  Cofactors: NAD(+)
  Location: Golgi apparatus, Golgi stack membrane; Single-pass type II membrane protein
  Evidence for the pathway: curator inference (PMID:12566589)
Step 1 of 1: Bifunctional UDP-glucose 4-epimerase and UDP-xylose 4-epimerase 1, gene UGE1 (At1g12780), UniProt Q42605, EC 5.1.3.2, 5.1.3.5
  UDP-alpha-D-glucose = UDP-alpha-D-galactose [RHEA:22168] PMID:16644739, PMID:17496119, PMID:19754426, PMID:8615692
  UDP-beta-L-arabinopyranose = UDP-alpha-D-xylose [RHEA:11320] PMID:19754426
  Cofactors: NAD(+)
  Regulation: Strongly inhibited by UDP.
  Location: Cytoplasm
  Function: Catalyzes the interconversion between UDP-glucose and UDP-galactose and the interconversion between UDP-arabinose and UDP-xylose (PubMed:17496119, PubMed:8615692). Plays a role in D-galactose detoxification.
Step 1 of 1: Bifunctional UDP-glucose 4-epimerase and UDP-xylose 4-epimerase 3, gene UGE3 (At1g63180), UniProt Q8LDN8, EC 5.1.3.2, 5.1.3.5
  UDP-alpha-D-glucose = UDP-alpha-D-galactose [RHEA:22168] PMID:16644739, PMID:17496119, PMID:19754426
  UDP-beta-L-arabinopyranose = UDP-alpha-D-xylose [RHEA:11320] PMID:19754426
  Cofactors: NAD(+)
  Regulation: Strongly inhibited by UDP.
  Function: Catalyzes the interconversion between UDP-glucose and UDP-galactose and the interconversion between UDP-arabinose and UDP-xylose. Cooperates with UGE2 in pollen development. May preferentially act in the UDP-galactose to UDP-glucose direction, therefore displaying a role in carbohydrate catabolism (Probable).
